1,2-dihexanoylglycerol + hexadecanoyl-CoA = 1,2-dihexanoyl-3-hexadecanoylglycerol + CoA
Rhea reaction RHEA:68200

Left side:
- 1,2-dihexanoylglycerol: CHEBI:177077; formula C15H28O5, charge 0; SMILES CCCCCC(=O)OCC(CO)OC(=O)CCCCC
- hexadecanoyl-CoA [palmitoyl-CoA(4−)]: CHEBI:57379; formula C37H62N7O17P3S, charge -4; SMILES CCCCCCCCCCCCCCCC(=O)SCCNC(=O)CCNC(=O)[C@H](O)C(C)(C)COP(=O)([O-])OP(=O)([O-])OC[C@H]1O[C@@H](n2cnc3c(N)ncnc32)[C@H](O)[C@@H]1OP(=O)([O-])[O-]
Right side:
- 1,2-dihexanoyl-3-hexadecanoylglycerol [1,2-dicaproyl-3-palmitoylglycerol]: CHEBI:177079; formula C31H58O6, charge 0; SMILES CCCCCCCCCCCCCCCC(=O)OCC(COC(=O)CCCCC)OC(=O)CCCCC
- CoA [coenzyme A(4−)]: CHEBI:57287; formula C21H32N7O16P3S, charge -4; SMILES CC(C)(COP(=O)([O-])OP(=O)([O-])OC[C@H]1O[C@@H](n2cnc3c(N)ncnc32)[C@H](O)[C@@H]1OP(=O)([O-])[O-])[C@@H](O)C(=O)NCCC(=O)NCCS
Reaction SMILES (left to right): CCCCCC(=O)OCC(CO)OC(=O)CCCCC.CCCCCCCCCCCCCCCC(=O)SCCNC(=O)CCNC(=O)[C@H](O)C(C)(C)COP(=O)([O-])OP(=O)([O-])OC[C@H]1O[C@@H](N2C=NC3=C2N=CN=C3N)[C@H](O)[C@@H]1OP(=O)([O-])[O-]>>CCCCCCCCCCCCCCCC(=O)OCC(COC(=O)CCCCC)OC(=O)CCCCC.CC(C)(COP(=O)([O-])OP(=O)([O-])OC[C@H]1O[C@@H](N2C=NC3=C2N=CN=C3N)[C@H](O)[C@@H]1OP(=O)([O-])[O-])[C@@H](O)C(=O)NCCC(=O)NCCS
Status: approved, chemically balanced.
Specific form of: a 1,2-diacylglycerol + a fatty acyl-CoA = a triacylglycerol + CoA (RHEA:68120)

Enzymes curated in Swiss-Prot (2 proteins, 1 organisms):
- Arabidopsis thaliana (Mouse-ear cress): PES2, Phytyl ester synthase 2, chloroplastic (Q9LW26; physiological direction left-to-right; experimental; PMID:22623494); PES1, Phytyl ester synthase 1, chloroplastic (Q9ZVN2; physiological direction left-to-right; experimental; PMID:22623494)

Literature: PMID:22623494
